# pectin-derived oligosaccharide transport system substrate-binding protein
KEGG ortholog K25676
Symbol: yesO

## Genes in model organisms
* Bacillus subtilis subsp. subtilis 168: yesO
